Reaction class: C1c-C1d:*-O1a:C1a+C1a+C3b-C1a+C1a+C3b
KEGG reaction class RC03495 (atom-type changes at the reaction centre, the different atoms and the matched atoms)

Substrate-product pairs
  Isobutyronitrile / Acetone cyanohydrin

Reactions
  Isobutyronitrile + [Reduced NADPH---hemoprotein reductase] + Oxygen <=> Acetone cyanohydrin + [Oxidized NADPH---hemoprotein reductase] + H2O (R11642)
